A KEGG ortholog group

Functional classification
* KEGG Orthology (KO) > Brite Hierarchies > Protein families: signaling and cellular processes > Domain-containing proteins not elsewhere classified
* Domain-containing proteins not elsewhere classified > LIM domain-containing proteins > LASP family proteins

Name of this ortholog: LIM and SH3 domain protein 1
KEGG ortholog K24420
Symbol: LASP1

Genes in model organisms
* Homo sapiens (human): LASP1
* Mus musculus (house mouse): Lasp1
* Drosophila melanogaster (fruit fly): Lasp
* Caenorhabditis elegans (nematode): F42H10.3
* Rattus norvegicus (rat): Lasp1
* Danio rerio (zebrafish): lasp1

Cross-references
* GO: 0045296

References
* Tomasetto C et al. Identification of four novel human genes amplified and overexpressed in breast carcinoma and localized to the q11-q21.3 region of chromosome 17. Genomics 28:367-76 (1995) PMID:7490069
